MetaCyc pathway: seleno-amino acid detoxification and volatilization II

6 reactions in ModelSEED biochemistry, ordered through shared intermediates.

1. rxn03265 | S-Adenosyl-L-methionine:L-methionine S-methyltransferase | S-Adenosyl-L-methionine + Selenomethionine <=> S-Adenosyl-homocysteine + Se-Methylselenomethionine | EC 2.1.1.12
2. rxn23137 | RXN-12731.c | H+ + Se-Methylselenomethionine => CO2 + DMSeP-amine
3. rxn23138 | RXN-12732.c | H2O + O2 + DMSeP-amine <=> NH3 + H2O2 + 3-dimethylselenopropionaldehyde
4. rxn23139 | RXN-12733.c | 3-dimethylselenopropionaldehyde => DMSeP | EC 1.2.-.-
5. rxn23161 | RXN-12762.c | DMSeP <=> H+ + Acrylate + Dimethyl selenide | EC 4.-.-.-
6. rxn44340 | unnamed reaction | H2O + Acceptor + 3-dimethylselenopropionaldehyde <=> H+ + DMSeP + Donor-H2 | EC 1.2.-.-

Classes: Selenium Metabolism; Seleno-Amino Acid Detoxification; Other Amino Acid Biosynthesis; Detoxification; Inorganic Nutrient Metabolism; Amino Acid Biosynthesis; Degradation/Utilization/Assimilation

Contained in: superpathway of seleno-compound metabolism